iCHOv1_DG44: Citrate cycle (TCA cycle)
Organism: Cricetulus griseus
7 reactions and 5 genes.
The model file names no subsystems; reactions are grouped by the subsystem or pathway that their identifiers have in BiGG, VMH, KEGG or MetaCyc, so a group may be only a fragment of its pathway.

1. Oxalosuccinate:NADP+ oxidoreductase (decarboxylating) Citrate cycle (TCA cycle) EC:1.1.1.42
   Oxalatosuccinate(3-) + H+ <-> 2-Oxoglutarate + CO2  (peroxisome/glyoxysome)
   Genes: Idh2

2. Oxalosuccinate:NADP+ oxidoreductase (decarboxylating) Citrate cycle (TCA cycle) EC:1.1.1.42
   Oxalatosuccinate(3-) + H+ <-> 2-Oxoglutarate + CO2  (cytosol)

3. Isocitrate:NADP+ oxidoreductase (decarboxylating) Citrate cycle (TCA cycle) EC:1.1.1.42
   Isocitrate + Nicotinamide adenine dinucleotide phosphate <-> Oxalatosuccinate(3-) + H+ + Nicotinamide adenine dinucleotide phosphate - reduced  (mitochondria)

4. Oxalosuccinate:NADP+ oxidoreductase (decarboxylating) Citrate cycle (TCA cycle) EC:1.1.1.42
   Oxalatosuccinate(3-) + H+ <-> 2-Oxoglutarate + CO2  (mitochondria)
   Genes: Idh1 or Idh3a or Idh3b or Idh3g

5. 2-oxoglutarate dehydrogenase E1 component Citrate cycle (TCA cycle) EC:1.2.4.2
   2-Oxoglutarate + H+ + Thiamine diphosphate -> 3-Carboxy-1-hydroxypropyl-ThPP + CO2  (mitochondria)

6. 2-oxoglutarate dehydrogenase E1 component Citrate cycle (TCA cycle) EC:1.2.4.2
   3-Carboxy-1-hydroxypropyl-ThPP + Lipoamide <-> S-Succinyldihydrolipoamide + Thiamine diphosphate  (mitochondria)

7. Succinyl-CoA:enzyme N6-(dihydrolipoyl)lysine S-succinyltransferase Citrate cycle (TCA cycle) EC:2.3.1.61
   Dihydrolipoamide + Succinyl-CoA <-> S-Succinyldihydrolipoamide + Coenzyme A  (mitochondria)

Genes: Idh1, Idh3a, Idh3b, Idh3g, Idh2